EC 1.14.14.1: unspecific monooxygenase

Other names: aryl-4-monooxygenase; aryl hydrocarbon hydroxylase; cytochrome P450; flavoprotein-linked monooxygenase; microsomal monooxygenase; microsomal P450; xenobiotic monooxygenase
Class: Oxidoreductases (EC 1.-.-.-) > Acting on paired donors, with incorporation or reduction of molecular oxygen. The oxygen incorporated need not be derived from O2 (EC 1.14.-.-) > With reduced flavin or flavoprotein as one donor, and incorporation of one atom of oxygen (EC 1.14.14.-)
Reaction catalysed:
- an organic molecule + reduced [NADPH--hemoprotein reductase] + O2 = an alcohol + oxidized [NADPH--hemoprotein reductase] + H2O + H(+)
Rhea reactions: an organic molecule + reduced [NADPH--hemoprotein reductase] + O2 = an alcohol + oxidized [NADPH--hemoprotein reductase] + H2O + H(+) (RHEA:17149)
Comments:
- Acts on a wide range of substrates including many xenobiotics, steroids, fatty acids, vitamins and prostaglandins; reactions catalyzed include hydroxylation, epoxidation, N-oxidation, sulfooxidation, N-, S- and O-dealkylations, desulfation, deamination, and reduction of azo, nitro and N-oxide groups.
- Together with EC 1.6.2.4, it forms a system in which two reducing equivalents are supplied by NADPH.
- Some of the reactions attributed to EC 1.14.15.3 belong here.
- Formerly EC 1.14.1.1, EC 1.14.14.2, EC 1.14.99.8 and EC 1.99.1.1.
Cofactors recorded on its proteins: heme (226), FAD (20), FMN (20), heme b (6)
Pathways recorded on its proteins:
- Cofactor metabolism; retinol metabolism (34)
- Lipid metabolism; arachidonate metabolism (29)
- Lipid metabolism; fatty acid metabolism (28)
- Steroid hormone biosynthesis (18)
- Steroid metabolism; cholesterol metabolism (15)
- Mycotoxin biosynthesis (2)
- Steroid metabolism (2)
- Terpene metabolism; (4R)-limonene degradation (2)
- Lipid metabolism; oxylipin biosynthesis (2)
- Cofactor degradation; phylloquinone degradation (2)
- Lipid metabolism; leukotriene B4 degradation (1)
- [Isoform CYP4F3A] (1)
- Xenobiotic degradation (1)

Swiss-Prot proteins (232 in 64 organisms):
- Alternaria alternata (Alternaria rot fungus) (Torula alternata): ALT2 (A0A3G9HRC2)
- Arabidopsis thaliana (Mouse-ear cress): CYP86A2 (O23066), CYP86A4 (Q9LMM1), CYP86A7 (Q9CAD6), CYP86A8 (O80823)
- Aspergillus kawachii (strain NBRC 4308) (White koji mold) (Aspergillus awamori var. kawachi): CYP505E5 (G7XMT1)
- Aspergillus niger: CYP505E5 (A0A100IM63)
- Aspergillus niger (strain ATCC MYA-4892 / CBS 513.88 / FGSC A1513): CYP505E1 (A2QLV1)
- Aspergillus oryzae (strain 3.042) (Yellow koji mold): CYP505C3 (I7ZK32)
- Aspergillus oryzae (strain ATCC 42149 / RIB 40) (Yellow koji mold): CYP505A3 (Q2UNA2)
- Aspergillus terreus (strain NIH 2624 / FGSC A1156): CYP505E3 (Q0D1W9)
- Bacillus cereus (strain ATCC 14579 / DSM 31 / CCUG 7414 / JCM 2152 / NBRC 15305 / NCIMB 9373 / NCTC 2599 / NRRL B-3711): CYP102A5 (Q81BF4)
- Bacillus subtilis (strain 168): cypB (O08336), cypD (O08394)
- Balaenoptera acutorostrata (Common minke whale) (Balaena rostrata): CYP1A1 (Q3LFU0), CYP1A2 (Q3LFT9)
- Blaberus discoidalis (Tropical cockroach): CYP4C1 (P29981)
- Blattella germanica (German cockroach) (Blatta germanica): CYP4C21 (Q964T1)
- Bos taurus (Bovine): P22779, CYP2D14 (Q01361), CYP2E1 (O18963), CYP3A28 (P79102)
- Callithrix jacchus (White-tufted-ear marmoset) (Simia Jacchus): CYP1A2 (O77810), CYP2D19 (O18992), CYP3A21 (O18993)
- Canis lupus familiaris (Dog) (Canis familiaris): CYP1A1 (P56590), CYP1A2 (P56592), CYP2C41 (O62671), CYP2B11 (P24460), CYP2C21 (P56594), CYP2D15 (Q29473), CYP2E1 (Q9MZY0), CYP3A12 (P24463)
- Capra aegagrus (Wild goat) (Capra hircus aegagrus): CYP2C31 (Q29478), CYP3A19 (P79152)
- Capra hircus (Goat): CYP2F3 (O18809)
- Cavia porcellus (Guinea pig): CYP1A1 (Q06367), CYP1A2 (Q64391), P34033, CYP2D16 (Q64403), CYP3A14 (Q64417), CYP3A15 (Q64406), CYP3A17 (Q64409)
- Chaetodon capistratus (Four-eye butterflyfish): cyp1a1 (Q92039)
- Chelon auratus (Golden grey mullet) (Liza aurata): cyp1a1 (O42231)
- Chelon saliens (Leaping mullet) (Liza saliens): cyp1a1 (Q9W683)
- Dicentrarchus labrax (European seabass) (Morone labrax): cyp1a1 (P79716)
- Exserohilum turcicum (strain 28A) (Northern leaf blight fungus) (Setosphaeria turcica): CYP505U2 (R0IGL9)
- Felis catus (Cat) (Felis silvestris catus): CYP1A1 (Q5KQT7), CYP1A2 (Q5KQT6)
- Fundulus heteroclitus (Killifish) (Mummichog): cyp3a30 (Q9PVE8), cyp3a56 (Q8AXY5)
- Fusarium oxysporum (Fusarium vascular wilt): CYP505 (Q9Y8G7)
- Gallus gallus (Chicken): CYP1A2 (Q01741), CYP1A4 (P79760), CYP1A5 (P79761), CYP2H1 (P05180), CYP2H2 (P20678)
- Gibberella moniliformis (strain M3125 / FGSC 7600) (Maize ear and stalk rot fungus) (Fusarium verticillioides): FUM6 (Q9HGE0)
- Gorilla gorilla gorilla (Western lowland gorilla): CYP2F5 (Q8WNE1)
- Helicoverpa armigera (Cotton bollworm) (Heliothis armigera): CYP6B2 (Q27664), CYP6B6 (Q95031), CYP6B7 (O61387)
- Homo sapiens (Human): CYP1A1 (P04798), CYP1A2 (P05177), CYP1B1 (Q16678), CYP26C1 (Q6V0L0), CYP2A7 (P20853), CYP2A13 (Q16696), CYP2C8 (P10632), CYP2C9 (P11712), CYP2C18 (P33260), CYP2C19 (P33261), CYP2D7 (A0A087X1C5), CYP2E1 (P05181), CYP2F1 (P24903), CYP3A43 (Q9HB55), CYP3A4 (P08684), CYP3A5 (P20815), CYP3A7 (P24462), CYP4A11 (Q02928), CYP4B1 (P13584), CYP4F2 (P78329), CYP4F3 (Q08477), CYP4F8 (P98187), CYP4F11 (Q9HBI6), CYP4F12 (Q9HCS2), CYP4Z1 (Q86W10)
- Hypocrea virens (strain Gv29-8 / FGSC 10586) (Gliocladium virens) (Trichoderma virens): CYP505P1 (G9MLG2)
- Limanda limanda (Common dab) (Pleuronectes limanda): cyp1a1 (O42430)
- Macaca fascicularis (Crab-eating macaque) (Cynomolgus monkey): CYP1A1 (P33616), CYP1A2 (O77809), CYP2C20 (P33262), CYP2D17 (Q29488), CYP2E1 (P33266), CYP3A8 (P33268)
- Macaca fuscata fuscata (Japanese macaque): CYP1A2 (Q4H4C3)
- Macaca mulatta (Rhesus macaque): CYP1A1 (Q6GUR1), CYP2E1 (Q6GUQ4)
- Mesocricetus auratus (Golden hamster): CYP1A1 (Q00557), CYP1A2 (P24453), CYP2A8 (P24454), CYP2A9 (P24455), CYP2C25 (Q08078), CYP2C26 (P33263), CYP2C27 (P33264), CYP2C28 (P33265), CYP2E1 (P51581), CYP3A31 (O70537)
- Microgadus tomcod (Atlantic tomcod): cyp1a1 (Q92148)
- Mus musculus (Mouse): Cyp1a1 (P00184), Cyp1a2 (P00186), Cyp1b1 (Q64429), Cyp2c37 (P56654), Cyp2c38 (P56655), Cyp2c39 (P56656), Cyp2c54 (Q6XVG2), Cyp2c55 (Q9D816), Cyp26c1 (B2RXA7), Cyp2a4 (P15392), Cyp2a5 (P20852), Cyp2a12 (P56593), Cyp2b9 (P12790), Cyp2b10 (P12791), Cyp2b19 (O55071), Cyp2c29 (Q64458), Cyp2d9 (P11714), Cyp2d10 (P24456), Cyp2d11 (P24457), Cyp2d26 (Q8CIM7), Cyp2e1 (Q05421), Cyp2j5 (O54749), Cyp2j6 (O54750), Cyp3a41a (Q9JMA7), Cyp3a11 (Q64459), Cyp3a13 (Q64464), Cyp3a16 (Q64481), Cyp3a25 (O09158), Cyp4b1 (Q64462), Cyp4a12a (Q91WL5), Cyp4a12b (A2A974), Cyp2c50 (Q91X77)
- Musca domestica (House fly): CYP6A1 (P13527)
- Oidiodendron maius (strain Zn): CYP505AG1 (A0A0C3HJL3)
- Oncorhynchus mykiss (Rainbow trout) (Salmo gairdneri): cyp1a1 (Q92110), cyp1a3 (Q92109), cyp2k1 (Q92090), cyp2k3 (O93299), cyp2k4 (O93297), cyp2m1 (Q92088), cyp3a27 (O42563)
- Opsanus tau (Oyster toadfish) (Gadus tau): cyp1a1 (Q92095)
- Oryctolagus cuniculus (Rabbit): CYP1A1 (P05176), CYP1A2 (P00187), CYP2A10 (Q05555), CYP2A11 (Q05556), CYP2B4 (P00178), CYP2B5 (P12789), CYP2C1 (P00180), CYP2C2 (P00181), CYP2C3 (P00182), CYP2C4 (P11371), CYP2C5 (P00179), CYP2C14 (P17666), CYP2C15 (P11372), CYP2C16 (P15123), CYP2C30 (Q29510), CYP2E1 (P08682), CYP2G1 (P24461), CYP2J1 (P52786), CYP3A6 (P11707), CYP4A4 (P10611), CYP4B1 (P15128)
- Oryzias latipes (Japanese rice fish) (Japanese killifish): cyp3a40 (Q98T91), cyp1a1 (Q6JZS3)
- Ovis aries (Sheep): CYP1A1 (P56591), CYP3A24 (Q29496)
- Pagrus major (Red seabream) (Chrysophrys major): cyp1a1 (P98181)
- Panulirus argus (Caribbean spiny lobster) (Palinurus argus): CYP2L1 (Q27712)
- Papilio glaucus (Eastern tiger swallowtail butterfly) (Pterourus glaucus): CYP6B4 (Q27902), CYP6B5 (Q95036)
- Papilio polyxenes (Black swallowtail butterfly): CYP6B1 (Q04552), CYP6B3 (Q27756)
- Papio sp. (Baboon): CYP2A7 (P80055), P80056
- Penicillium camemberti (strain FM 013): CYP505E4 (A0A0G4P2K0)
- Penicillium expansum (Blue mold rot fungus): CYP505E4 (A0A0A2J1Z6)
- Penicillium freii: CYP505E4 (A0A101MN42)
- Phanerodontia chrysosporium (White-rot fungus) (Sporotrichum pruinosum): CYP505D6 (G5EJN7)
- Platichthys flesus (European flounder) (Pleuronectes flesus): cyp1a1 (Q9YH64)
- Pleuronectes platessa (European plaice): cyp1a1 (Q92100)
- Pongo abelii (Sumatran orangutan) (Pongo pygmaeus abelii): CYP1A2 (Q5RBQ1)
- Priestia megaterium (strain ATCC 14581 / DSM 32 / CCUG 1817 / JCM 2506 / NBRC 15308 / NCIMB 9376 / NCTC 10342 / NRRL B-14308 / VKM B-512 / Ford 19) (Bacillus megaterium): cyp102A1 (P14779)
- Rattus norvegicus (Rat): Cyp1a1 (P00185), Cyp1a2 (P04799), Cyp1b1 (Q64678), Cyp2c55 (P33273), Cyp2a1 (P11711), Cyp2a2 (P15149), Cyp2a3 (P20812), Cyp2b1 (P00176), Cyp2b2 (P04167), Cyp2b3 (P13107), Cyp2b12 (P33272), Cyp2b15 (Q64583), Cyp2c6 (P05178), Cyp2c7 (P05179), Cyp2c11 (P08683), Cyp2c12 (P11510), Cyp2c13 (P20814), Cyp2d1 (P10633), Cyp2d3 (P12938), Cyp2d4 (Q64680), Cyp2d10 (P12939), Cyp2d26 (P10634), Cyp2e1 (P05182), Cyp2g1 (P10610), Cyp2j3 (P51590), CYP2J4 (Q9QXF7), Cyp3a1 (P04800), Cyp3a2 (P05183), Cyp3a9 (P51538), Cyp3a18 (Q64581), Cyp4a12 (P24464), Cyp4b1 (P15129), Cyp4f5 (P51870), Cyp4f6 (P51871)
- Sparus aurata (Gilthead sea bream): cyp1a1 (O42457)
- Stenotomus chrysops (Scup) (Sparus chrysops): cyp1a1 (Q92116)
- Sus scrofa (Pig): CYP2C42 (P79402), CYP2E1 (P79383), CYP3A29 (P79401)
